# HMX3
Organism: Homo sapiens
Identifier: A6NHT5
Protein name: Homeobox protein HMX3

Regulation collected from pathway and interaction resources:
SIX1 (Homeobox protein SIX1) activates (majority of sources) or inhibits HMX3 [SPIKE; PMID 12874121, 14695375]
FOXP3 (Forkhead box protein P3) regulates transcription of HMX3 [HTRIdb; PMID 20554955]

Intercellular roles and location: intracellular